MNXR102527: Phosphoglycerate dehydrogenase

Reaction: NADH + H(+) + 3-phosphooxypyruvate = (2R)-3-phosphoglycerate + NAD(+)
Mass and charge balanced.
EC numbers: 1.1.1.95 (phosphoglycerate dehydrogenase)

The same reaction in each source database:
- BiGG PGCD (Phosphoglycerate dehydrogenase): 3-Phosphohydroxypyruvate + H+ + Nicotinamide adenine dinucleotide - reduced = 3-Phospho-D-glycerate + Nicotinamide adenine dinucleotide
- BiGG PGLYDH (Phosphoglycerate dehydrogenase): 3-Phosphohydroxypyruvate + H+ + Nicotinamide adenine dinucleotide - reduced = 3-Phospho-D-glycerate + Nicotinamide adenine dinucleotide
- BiGG SERA_m (3 phosphoglycerate oxidoreducatase; NAD dependent): H+ + Nicotinamide adenine dinucleotide - reduced + 3-Phosphohydroxypyruvate = Nicotinamide adenine dinucleotide + 3-Phospho-D-glycerate
- KEGG R01513 (3-phospho-D-glycerate:NAD+ 2-oxidoreductase): 3-Phospho-D-glycerate + NAD+ <=> 3-Phosphonooxypyruvate + NADH + H+
- MetaCyc PGLYCDEHYDROG-RXN: 3-phospho-D-glycerate + NAD+ <=> H+ + 3-phosphooxypyruvate + NADH
- Rhea 12641: (2R)-3-phosphoglycerate + NAD(+) = 3-phosphooxypyruvate + NADH + H(+)
- SABIO-RK 1684: Glycerate 3-phosphate + NAD+ = NADH + H+ + 3-Phosphohydroxypyruvate
- SABIO-RK 8970: NAD+ + 3-Phospho-D-glycerate = NADH + H+ + 3-Phosphohydroxypyruvate
- ModelSEED rxn01101 (3-Phospho-D-glycerate:NAD+ 2-oxidoreductase; 3-Phosphoglycerate:NAD+ 2-oxidoreductase; 3-phospho-D-glycerate:NAD+ 2-oxidoreductase; 3-phosphoglycerate dehydrogenase; 3-phosphoglycerate:NAD+ 2-oxidoreductase; 3-phosphoglyceric acid dehydrogenase; 3PHP reductase; D- and L-HGA; D-3-phosphoglycerate dehydrogenase; D-3-phosphoglycerate dehydrogenase 1; D-3-phosphoglycerate:NAD+ oxidoreductase; PGDH; Phosphoglycerate dehydrogenase; R01513; SerA; SerA 3PG dehydrogenase; alpha-phosphoglycerate dehydrogenase; alphaKG reductase; glycerate 3-phosphate dehydrogenase; glycerate-1,3-phosphate dehydrogenase; phosphoglycerate dehydrogenase; phosphoglycerate dehydrogenase reversible; phosphoglycerate oxidoreductase; phosphoglyceratedehydrogenase; phosphoglyceric acid dehydrogenase): NAD + 3-Phosphoglycerate = NADH + H+ + 3-Phosphonooxypyruvate
- ModelSEED rxn20523 (3-phosphoglyceric acid dehydrogenase; 3-Phospho-D-glycerate:NAD+ 2-oxidoreductase; 3-Phosphoglycerate:NAD+ 2-oxidoreductase; 3-phospho-D-glycerate:NAD+ 2-oxidoreductase; 3-phosphoglycerate dehydrogenase; 3-phosphoglycerate:NAD+ 2-oxidoreductase; 3PHP reductase; D- and L-HGA; D-3-phosphoglycerate dehydrogenase; D-3-phosphoglycerate dehydrogenase 1; D-3-phosphoglycerate:NAD+ oxidoreductase; PGDH; PGLYCDEHYDROG-RXN.d; Phosphoglycerate dehydrogenase; SerA; SerA 3PG dehydrogenase; alpha-phosphoglycerate dehydrogenase; alphaKG reductase; glycerate 3-phosphate dehydrogenase; glycerate-1,3-phosphate dehydrogenase; phosphoglycerate dehydrogenase; phosphoglycerate dehydrogenase reversible; phosphoglycerate oxidoreductase; phosphoglyceratedehydrogenase; phosphoglyceric acid dehydrogenase): NAD + 3-Phosphoglycerate = NADH + H+ + 3-Phosphonooxypyruvate
- ModelSEED rxn28059 (Phosphoglycerate dehydrogenase; 3-Phospho-D-glycerate:NAD+ 2-oxidoreductase; 3-Phosphoglycerate:NAD+ 2-oxidoreductase; 3-phospho-D-glycerate:NAD+ 2-oxidoreductase; 3-phosphoglycerate dehydrogenase; 3-phosphoglycerate:NAD+ 2-oxidoreductase; 3-phosphoglyceric acid dehydrogenase; 3PHP reductase; D- and L-HGA; D-3-phosphoglycerate dehydrogenase; D-3-phosphoglycerate dehydrogenase 1; D-3-phosphoglycerate:NAD+ oxidoreductase; PGDH; PGLYCDEHYDROG-RXN.m; SerA; SerA 3PG dehydrogenase; alpha-phosphoglycerate dehydrogenase; alphaKG reductase; glycerate 3-phosphate dehydrogenase; glycerate-1,3-phosphate dehydrogenase; phosphoglycerate dehydrogenase; phosphoglycerate dehydrogenase reversible; phosphoglycerate oxidoreductase; phosphoglyceratedehydrogenase; phosphoglyceric acid dehydrogenase): NAD + 3-Phosphoglycerate = NADH + H+ + 3-Phosphonooxypyruvate
- ModelSEED rxn31801 (Phosphoglycerate dehydrogenase; 3-Phospho-D-glycerate:NAD+ 2-oxidoreductase; 3-Phosphoglycerate:NAD+ 2-oxidoreductase; 3-phospho-D-glycerate:NAD+ 2-oxidoreductase; 3-phosphoglycerate dehydrogenase; 3-phosphoglycerate:NAD+ 2-oxidoreductase; 3-phosphoglyceric acid dehydrogenase; 3PHP reductase; D- and L-HGA; D-3-phosphoglycerate dehydrogenase; D-3-phosphoglycerate dehydrogenase 1; D-3-phosphoglycerate:NAD+ oxidoreductase; PGDH; SerA; SerA 3PG dehydrogenase; alpha-phosphoglycerate dehydrogenase; alphaKG reductase; glycerate 3-phosphate dehydrogenase; glycerate-1,3-phosphate dehydrogenase; phosphoglycerate dehydrogenase; phosphoglycerate dehydrogenase reversible; phosphoglycerate oxidoreductase; phosphoglyceratedehydrogenase; phosphoglyceric acid dehydrogenase; rxn507_x): NAD + 3-Phosphoglycerate = NADH + H+ + 3-Phosphonooxypyruvate
- VMH PGCD: Nicotinamide adenine dinucleotide + 3-Phospho-D-glycerate => h + Nicotinamide adenine dinucleotide - reduced + 3-phosphonatooxypyruvate(3-)
- VMH PGCDr: Nicotinamide adenine dinucleotide + 3-Phospho-D-glycerate => h + Nicotinamide adenine dinucleotide - reduced + 3-phosphonatooxypyruvate(3-)
